Organism: Rhodopseudomonas palustris (strain TIE-1)

Member: Glycogen synthase, gene glgA (Rpal_0386), UniProt B3Q9C2, EC 2.4.1.21
  [(1->4)-alpha-D-glucosyl](n) + ADP-alpha-D-glucose = [(1->4)-alpha-D-glucosyl](n+1) + ADP + H(+) [RHEA:18189]
  Function: Synthesizes alpha-1,4-glucan chains using ADP-glucose.
  Evidence for the pathway: by sequence model
Member: Glucose-1-phosphate adenylyltransferase, gene glgC (Rpal_0385), UniProt B3Q9C1, EC 2.7.7.27
  alpha-D-glucose 1-phosphate + ATP + H(+) = ADP-alpha-D-glucose + diphosphate [RHEA:12120]
  Function: Involved in the biosynthesis of ADP-glucose, a building block required for the elongation reactions to produce glycogen. Catalyzes the reaction between ATP and alpha-D-glucose 1-phosphate (G1P) to produce pyrophosphate and ADP-Glc.
  Evidence for the pathway: by sequence model

Pathway: glycogen biosynthesis (glycan biosynthesis) in Rhodopseudomonas palustris (strain TIE-1).
